SPSB4: pathway-derived functional interactions
Reactome functional interaction network. Organism: Homo sapiens.

SPSB4 is acted on by [catalysis] COPS2, COPS3, COPS4, COPS5, COPS6, COPS7A, COPS7B, COPS8, GPS1.
SPSB4 is functionally linked, without direction, to [same complex, shared input] CAND1, CCDC22, COMMD1, DCUN1D1, NEDD8, UBE2F.
SPSB4 is functionally linked, without direction, to [same complex] CUL5, ELOB, ELOC, RNF7.